Organism: Homo sapiens
Source: UniProt keyword, keyword

Members (102):
1. ADAT1, ADAT2, ADAT3, CDK5RAP1, CDKAL1, CLP1, CTU1, CTU2, DDX1, DTWD1, DTWD2, DUS1L, DUS2, DUS3L, DUS4L, ELAC1, ELAC2, ELP1, ELP2, ELP3, ELP4, ELP5, ELP6, FTSJ1, GRSF1, GTPBP3, HSD17B10, LAGE3, LCMT2, LSM6, METTL1, METTL2A, METTL2B, METTL6, METTL8, MOCS3, MTO1, NAT10, NSUN2, OSGEP, OSGEPL1, POP1, POP4, POP5, POP7, PRORP, PTCD1, PUS1, PUS10, PUS3
2. PUS7, PUSL1, QTRT1, QTRT2, RPP14, RPP21, RPP25, RPP30, RPP38, RPP40, RPUSD4, RTCB, TARBP1, THADA, THG1L, THUMPD3, TP53RK, TPRKB, TRDMT1, TRIT1, TRMO, TRMT1, TRMT10C, TRMT11, TRMT12, TRMT13, TRMT1L, TRMT2A, TRMT2B, TRMT44, TRMT5, TRMT6, TRMT61A, TRMT61B, TRMT9B, TRMU, TRNT1, TRPT1, TRUB1, TRUB2, TSEN15, TSEN2, TSEN34, TSEN54, TYW1, TYW1B, TYW3, TYW5, URM1, WDR4
3. WDR6, ZBTB8OS

Category: tRNA processing